Ortholog: serpin B
KEGG ortholog K13963
Symbol: SERPINB

Pathways
  Amoebiasis (map05146)

Diseases
  Deafness, autosomal recessive (H00605)

Functional classification
  KEGG Orthology (KO) > Brite Hierarchies > Protein families: metabolism > Peptidases and inhibitors
  Peptidases and inhibitors > Peptidase inhibitors > Family I4: serpin family

Genes in model organisms
  Homo sapiens (human): SERPINB6, SERPINB9, SERPINB10, SERPINB13, SERPINB3, SERPINB4
  Mus musculus (house mouse): Serpinb3a, Serpinb9b, Serpinb9c, Serpinb6b, Serpinb9f, Serpinb9e, Serpinb6a, Serpinb9, Serpinb9d, Serpinb13, Serpinb10, Serpinb3c, Serpinb3b, Serpinb3d, Serpinb6e, Serpinb9h, Serpinb9g, Serpinb6c
  Drosophila melanogaster (fruit fly): Spn55B, Spn53F, Spn27A, Spn43Aa, Spn100A, Spn88Ea, Spn43Ad, Spn43Ab, Spn28Da, 3L:complement(19128450..>19129665) Spn75F, Spn28Db, 3L:complement(19050757..>19052026) Acp76A, Spn31A, Spn77Bc, Spn77Bb, Spn77Ba, Spn88Eb, Spn28B, Spn28Dc, Spn47C, Spn28F, Spn38F, Spn42Da, Spn42Db, Spn42Dc, Spn42Dd, Spn42De
  Arabidopsis thaliana (thale cress): SERPIN1
  Rattus norvegicus (rat): Serpinb10, Serpinb6a, Serpinb6e, Serpinb3, Serpinb13, Serpinb9d, Serpinb9, Serpinb6b, Serpinb3a
  Danio rerio (zebrafish): serpinb1l4, serpinb1l1, zgc:173729
  Oryza sativa japonica (Japanese rice): OrysaZxa

Cross-references
  GO: 0004867

References
  Suminami Y et al. Squamous cell carcinoma antigen is a new member of the serine protease inhibitors. Biochem Biophys Res Commun 181:51-8 (1991) PMID:1958219
  Lampl N et al. Set-point control of RD21 protease activity by AtSerpin1 controls cell death in Arabidopsis. Plant J 74:498-510 (2013) doi:10.1111/tpj.12141
